Reaction: [prokaryotic ubiquitin-like protein]-L-glutamine amidohydrolase
KEGG reaction R11209

[Equation]
[Prokaryotic ubiquitin-like protein]-L-glutamine + H2O <=> Prokaryotic ubiquitin-like protein + Ammonia

[Compounds]
* H2O (C00001, H2O)
* Ammonia (C00014, NH3)
* Prokaryotic ubiquitin-like protein (C21177, C5H8NO4R)
* [Prokaryotic ubiquitin-like protein]-L-glutamine (C21179)

[Substrate-product pairs]
* Prokaryotic ubiquitin-like protein / [Prokaryotic ubiquitin-like protein]-L-glutamine (RC00010)

[Enzymes]
* Pup amidohydrolase (EC 3.5.1.119)

[Cross-references]
* RHEA: 47955
